Carbon Tetrachloride (part 13 of 15)
Mus musculus, Comparative Toxicogenomics Database, MeSH D002251

- Verteporfin inhibits the reaction [Carbon Tetrachloride results in increased collagen fibril organization], in Liver (PMID 38992766)
- Vitamin D inhibits the reaction [Carbon Tetrachloride results in increased collagen fibril organization], in Liver (PMID 33309619)
- ANXA6 mRNA affects the reaction [[Carbon Tetrachloride affects collagen metabolic process] which results in increased abundance of Hydroxyproline], in Liver (PMID 35483553)
- Carbon Tetrachloride affects collagen metabolic process, in Liver (PMID 32956689, 35483553)
- Carbon Tetrachloride affects collagen metabolic process, in Serum (PMID 32344006)
- [Carbon Tetrachloride affects collagen metabolic process] which results in increased abundance of Hydroxyproline, in Liver (PMID 32956689, 35483553)
- Carbon Tetrachloride results in increased collagen metabolic process, in Liver (PMID 34224798)
- [Carbon Tetrachloride results in increased collagen metabolic process] which results in increased abundance of Hydroxyproline, in Liver (PMID 34224798)
- curcumol inhibits the reaction [Carbon Tetrachloride affects collagen metabolic process], in Serum (PMID 32344006)
- PPIC protein affects the reaction [[Carbon Tetrachloride results in increased collagen metabolic process] which results in increased abundance of Hydroxyproline], in Liver (PMID 34224798)
- Silymarin inhibits the reaction [[Carbon Tetrachloride affects collagen metabolic process] which results in increased abundance of Hydroxyproline], in Liver (PMID 32956689)
- Vildagliptin inhibits the reaction [[Carbon Tetrachloride affects collagen metabolic process] which results in increased abundance of Hydroxyproline], in Liver (PMID 32956689)
- Carbon Tetrachloride affects creatinine metabolic process, in Serum (PMID 29522708, 34029542)
- [Carbon Tetrachloride affects creatinine metabolic process] which results in increased abundance of Creatinine, in Serum (PMID 34029542)
- ganoderic acid A inhibits the reaction [[Carbon Tetrachloride affects creatinine metabolic process] which results in increased abundance of Creatinine], in Serum (PMID 34029542)
- Rutin inhibits the reaction [Carbon Tetrachloride affects creatinine metabolic process], in Serum (PMID 29522708)
- [Carbon Tetrachloride co-treated with Cadmium] results in increased dendritic cell migration, in Liver (PMID 33866181)
- Carbon Tetrachloride results in increased detection of oxidative stress, in Liver (PMID 25656916, 27916511, 38348705)
- [Carbon Tetrachloride results in increased detection of oxidative stress] which results in decreased abundance of Glutathione, in Liver (PMID 38348705)
- [Carbon Tetrachloride results in increased detection of oxidative stress] which results in decreased superoxide dismutase activity, in Liver (PMID 38348705)
- [Carbon Tetrachloride results in increased detection of oxidative stress] which results in increased abundance of Malondialdehyde, in Liver (PMID 38348705)
- Colchicine inhibits the reaction [[Carbon Tetrachloride results in increased detection of oxidative stress] which results in decreased abundance of Glutathione], in Liver (PMID 38348705)
- Colchicine inhibits the reaction [[Carbon Tetrachloride results in increased detection of oxidative stress] which results in decreased superoxide dismutase activity], in Liver (PMID 38348705)
- Colchicine inhibits the reaction [[Carbon Tetrachloride results in increased detection of oxidative stress] which results in increased abundance of Malondialdehyde], in Liver (PMID 38348705)
- Drugs, Chinese Herbal inhibits the reaction [Carbon Tetrachloride results in increased detection of oxidative stress], in Liver (PMID 27916511)
- Plant Extracts inhibits the reaction [Carbon Tetrachloride results in increased detection of oxidative stress], in Liver (PMID 27916511)
- tanshinone inhibits the reaction [[Carbon Tetrachloride results in increased detection of oxidative stress] which results in decreased abundance of Glutathione], in Liver (PMID 38348705)
- tanshinone inhibits the reaction [[Carbon Tetrachloride results in increased detection of oxidative stress] which results in decreased superoxide dismutase activity], in Liver (PMID 38348705)
- tanshinone inhibits the reaction [[Carbon Tetrachloride results in increased detection of oxidative stress] which results in increased abundance of Malondialdehyde], in Liver (PMID 38348705)
- Carbon Tetrachloride results in increased DNA catabolic process, in Liver (PMID 23994094)
- Plant Extracts inhibits the reaction [Carbon Tetrachloride results in increased DNA catabolic process], in Liver (PMID 23994094)
- Saponins inhibits the reaction [Carbon Tetrachloride results in increased DNA catabolic process], in Liver (PMID 23994094)
- Carbon Tetrachloride affects drinking behavior (PMID 31870920)
- Edetic Acid inhibits the reaction [[HAS3 protein affects the susceptibility to Carbon Tetrachloride] which results in increased extracellular matrix disassembly], in Liver (PMID 27042213)
- [Carbon Tetrachloride results in increased susceptibility to Artesunate] which results in increased ferroptosis, in Hepatic Stellate Cells (PMID 30551460)
- [[Carbon Tetrachloride results in increased susceptibility to Artesunate] which results in increased ferroptosis] which results in increased abundance of Iron, in Hepatic Stellate Cells (PMID 30551460)
- Carbon Tetrachloride results in decreased gluconeogenesis, in Portal Vein, Plasma (PMID 26639393)
- Carbon Tetrachloride results in decreased gluconeogenesis, in Hepatic Veins, Plasma (PMID 26639393)
- Carbon Tetrachloride results in decreased gluconeogenesis, in Heart, Blood (PMID 26639393)
- Aminooxyacetic Acid affects the reaction [Ketoglutaric Acids promotes the reaction [Carbon Tetrachloride results in increased glutamate biosynthetic process]], in Plasma (PMID 26639393)
- Carbon Tetrachloride results in decreased glutamate biosynthetic process, in Hepatocytes, Cells, Cultured (PMID 26639393)
- Carbon Tetrachloride results in increased glutamate biosynthetic process, in Portal Vein, Plasma (PMID 26639393)
- Carbon Tetrachloride results in increased glutamate biosynthetic process, in Hepatic Veins, Plasma (PMID 26639393)
- Carbon Tetrachloride results in increased glutamate biosynthetic process, in Heart, Plasma (PMID 26639393)
- Carbon Tetrachloride results in increased glutamate biosynthetic process, in Hepatocytes, Cells, Cultured (PMID 26639393)
- Carbon Tetrachloride results in increased glutamate biosynthetic process, in Plasma (PMID 26639393)
- dipicolinic acid inhibits the reaction [Carbon Tetrachloride results in increased glutamate biosynthetic process], in Hepatocytes, Cells, Cultured (PMID 26639393)
- Ketoglutaric Acids promotes the reaction [Carbon Tetrachloride results in increased glutamate biosynthetic process], in Plasma (PMID 26639393)
- Carbon Tetrachloride results in increased glutamine biosynthetic process, in Portal Vein, Plasma (PMID 26639393)
- Carbon Tetrachloride results in increased glutamine biosynthetic process, in Heart, Blood (PMID 26639393)
- 3-methylquercetin inhibits the reaction [Carbon Tetrachloride results in decreased glutathione biosynthetic process], in Liver (PMID 27151496)
- alisol B 23-acetate inhibits the reaction [Carbon Tetrachloride results in decreased glutathione biosynthetic process], in Liver (PMID 37573684)
- alisol B inhibits the reaction [[Dietary Fats co-treated with Carbon Tetrachloride] results in decreased glutathione biosynthetic process], in Liver (PMID 35745142)
- Carbon Tetrachloride results in decreased glutathione biosynthetic process, in Liver (PMID 22902988, 24973641, 25656916)
- [Carbon Tetrachloride results in increased susceptibility to Artesunate] which results in decreased glutathione biosynthetic process, in Hepatic Stellate Cells (PMID 30551460)
- Colchicine inhibits the reaction [Carbon Tetrachloride results in decreased glutathione biosynthetic process], in Liver (PMID 37573684)
- [Dietary Fats co-treated with Carbon Tetrachloride] results in decreased glutathione biosynthetic process, in Liver (PMID 35745142)
- mangostin inhibits the reaction [Carbon Tetrachloride results in decreased glutathione biosynthetic process], in Liver (PMID 30502394)
- myricitrin inhibits the reaction [Carbon Tetrachloride results in decreased glutathione biosynthetic process], in Liver (PMID 25656916)
- Quercetin inhibits the reaction [Carbon Tetrachloride results in decreased glutathione biosynthetic process], in Liver (PMID 22902988)
- Rutin inhibits the reaction [Carbon Tetrachloride results in decreased glutathione biosynthetic process], in Liver (PMID 22902988)
- ruxolitinib inhibits the reaction [Carbon Tetrachloride results in decreased glutathione biosynthetic process], in Liver (PMID 24973641)
- alisol B inhibits the reaction [[Dietary Fats co-treated with Carbon Tetrachloride] results in increased glutathione catabolic process], in Liver (PMID 35745142)
- [Dietary Fats co-treated with Carbon Tetrachloride] results in increased glutathione catabolic process, in Liver (PMID 35745142)
- AADAC protein affects the reaction [[Carbon Tetrachloride affects glutathione metabolic process] which results in decreased abundance of Glutathione], in Liver (PMID 39367970)
- AADAC protein affects the reaction [[Carbon Tetrachloride affects glutathione metabolic process] which results in increased abundance of Glutathione Disulfide], in Liver (PMID 39367970)
- Carbon Tetrachloride affects glutathione metabolic process, in Liver (PMID 23279844, 25471833, 27477297)
- Carbon Tetrachloride affects glutathione metabolic process, in Kidney (PMID 34029542)
- [Carbon Tetrachloride affects glutathione metabolic process] which results in decreased abundance of Glutathione, in Liver (PMID 27477297, 32956689, 39367970)
- [Carbon Tetrachloride affects glutathione metabolic process] which results in decreased abundance of Glutathione, in Kidney (PMID 34029542)
- [Carbon Tetrachloride affects glutathione metabolic process] which results in increased abundance of Glutathione, in Liver (PMID 25471833)
- [Carbon Tetrachloride affects glutathione metabolic process] which results in increased abundance of Glutathione Disulfide, in Liver (PMID 39367970)
- Carbon Tetrachloride results in increased glutathione metabolic process, in Liver (PMID 21725986, 29250925)
- [Carbon Tetrachloride results in increased glutathione metabolic process] which results in decreased abundance of Glutathione, in Liver (PMID 21725986, 29250925)
- cucurbitacin B inhibits the reaction [Carbon Tetrachloride results in increased glutathione metabolic process], in Liver (PMID 29250925)
- cucurbitacin B inhibits the reaction [[Carbon Tetrachloride results in increased glutathione metabolic process] which results in decreased abundance of Glutathione], in Liver (PMID 29250925)
- Deferoxamine affects the reaction [AADAC protein affects the reaction [[Carbon Tetrachloride affects glutathione metabolic process] which results in increased abundance of Glutathione Disulfide]], in Liver (PMID 39367970)
- Deferoxamine inhibits the reaction [[Carbon Tetrachloride affects glutathione metabolic process] which results in decreased abundance of Glutathione], in Liver (PMID 39367970)
- [Diethylnitrosamine co-treated with Carbon Tetrachloride] affects glutathione metabolic process, in Liver (PMID 38798245)
- [[Diethylnitrosamine co-treated with Carbon Tetrachloride] affects glutathione metabolic process] which results in decreased abundance of Glutathione, in Liver (PMID 38798245)
- Flavonoids inhibits the reaction [Carbon Tetrachloride affects glutathione metabolic process], in Liver (PMID 23279844)
- ganoderic acid A inhibits the reaction [[Carbon Tetrachloride affects glutathione metabolic process] which results in decreased abundance of Glutathione], in Kidney (PMID 34029542)
- [Gemcitabine co-treated with olsalazine] inhibits the reaction [[[Diethylnitrosamine co-treated with Carbon Tetrachloride] affects glutathione metabolic process] which results in decreased abundance of Glutathione], in Liver (PMID 38798245)
- Gemcitabine inhibits the reaction [[[Diethylnitrosamine co-treated with Carbon Tetrachloride] affects glutathione metabolic process] which results in decreased abundance of Glutathione], in Liver (PMID 38798245)
- NFE2L2 protein promotes the reaction [tetramethylpyrazine inhibits the reaction [Carbon Tetrachloride affects glutathione metabolic process]], in Liver (PMID 27477297)
- NFE2L2 protein promotes the reaction [tetramethylpyrazine inhibits the reaction [[Carbon Tetrachloride affects glutathione metabolic process] which results in decreased abundance of Glutathione]], in Liver (PMID 27477297)
- Plant Extracts inhibits the reaction [Carbon Tetrachloride affects glutathione metabolic process], in Liver (PMID 23279844)
- Quercetin inhibits the reaction [Carbon Tetrachloride affects glutathione metabolic process], in Liver (PMID 25471833)
- Quercetin inhibits the reaction [[Carbon Tetrachloride affects glutathione metabolic process] which results in increased abundance of Glutathione], in Liver (PMID 25471833)
- salecan inhibits the reaction [Carbon Tetrachloride results in increased glutathione metabolic process], in Liver (PMID 21725986)
- salecan inhibits the reaction [[Carbon Tetrachloride results in increased glutathione metabolic process] which results in decreased abundance of Glutathione], in Liver (PMID 21725986)
- Silymarin inhibits the reaction [[Carbon Tetrachloride affects glutathione metabolic process] which results in decreased abundance of Glutathione], in Liver (PMID 32956689)
- Silymarin inhibits the reaction [Carbon Tetrachloride results in increased glutathione metabolic process], in Liver (PMID 29250925)
- Silymarin inhibits the reaction [[Carbon Tetrachloride results in increased glutathione metabolic process] which results in decreased abundance of Glutathione], in Liver (PMID 29250925)
- tetramethylpyrazine inhibits the reaction [Carbon Tetrachloride affects glutathione metabolic process], in Liver (PMID 27477297)
- tetramethylpyrazine inhibits the reaction [[Carbon Tetrachloride affects glutathione metabolic process] which results in decreased abundance of Glutathione], in Liver (PMID 27477297)
- bifendate inhibits the reaction [Carbon Tetrachloride results in decreased glutathione peroxidase activity], in Liver (PMID 24975834)
- bifendate inhibits the reaction [Carbon Tetrachloride results in decreased glutathione peroxidase activity], in Serum (PMID 24975834)
- Carbon Tetrachloride results in decreased glutathione peroxidase activity, in Liver (PMID 24717679, 24973642, 24975834)
- Carbon Tetrachloride results in decreased glutathione peroxidase activity, in Kidney (PMID 34029542)
- Carbon Tetrachloride results in decreased glutathione peroxidase activity, in Serum (PMID 24975834)
- ganoderic acid A inhibits the reaction [Carbon Tetrachloride results in decreased glutathione peroxidase activity], in Kidney (PMID 34029542)
- Metformin inhibits the reaction [Carbon Tetrachloride results in decreased glutathione peroxidase activity], in Liver (PMID 24717679)
- Plant Extracts inhibits the reaction [Carbon Tetrachloride results in decreased glutathione peroxidase activity], in Liver (PMID 24973642)
- Carbon Tetrachloride affects glycosaminoglycan metabolic process, in Serum (PMID 27477297)
- [Carbon Tetrachloride affects glycosaminoglycan metabolic process] which results in increased abundance of Hyaluronic Acid, in Serum (PMID 27477297)
- NFE2L2 protein promotes the reaction [tetramethylpyrazine inhibits the reaction [Carbon Tetrachloride affects glycosaminoglycan metabolic process]], in Serum (PMID 27477297)
- NFE2L2 protein promotes the reaction [tetramethylpyrazine inhibits the reaction [[Carbon Tetrachloride affects glycosaminoglycan metabolic process] which results in increased abundance of Hyaluronic Acid]], in Serum (PMID 27477297)
- tetramethylpyrazine inhibits the reaction [Carbon Tetrachloride affects glycosaminoglycan metabolic process], in Serum (PMID 27477297)
- tetramethylpyrazine inhibits the reaction [[Carbon Tetrachloride affects glycosaminoglycan metabolic process] which results in increased abundance of Hyaluronic Acid], in Serum (PMID 27477297)
- Carbon Tetrachloride inhibits the reaction [[[EGF protein co-treated with Oncostatin M co-treated with Dexamethasone co-treated with Niacinamide co-treated with Ascorbic Acid] affects the reaction [[HGF protein co-treated with Dimethyl Sulfoxide co-treated with Butyric Acid] results in increased hepatocyte differentiation]] which results in increased expression of GATA4 protein], in Embryonic Stem Cells (PMID 23108452)
- Carbon Tetrachloride inhibits the reaction [[[EGF protein co-treated with Oncostatin M co-treated with Dexamethasone co-treated with Niacinamide co-treated with Ascorbic Acid] affects the reaction [[HGF protein co-treated with Dimethyl Sulfoxide co-treated with Butyric Acid] results in increased hepatocyte differentiation]] which results in increased expression of KRT18 protein], in Embryonic Stem Cells (PMID 23108452)
- Carbon Tetrachloride inhibits the reaction [[[HGF protein co-treated with Dimethyl Sulfoxide co-treated with Butyric Acid] results in increased hepatocyte differentiation] which results in increased expression of KRT18 protein], in Embryonic Stem Cells (PMID 23108452)
- [[EGF protein co-treated with Oncostatin M co-treated with Dexamethasone co-treated with Niacinamide co-treated with Ascorbic Acid] affects the reaction [[HGF protein co-treated with Dimethyl Sulfoxide co-treated with Butyric Acid] results in increased hepatocyte differentiation]] affects the reaction [Carbon Tetrachloride affects lactate dehydrogenase activity], in Embryonic Stem Cells (PMID 23108452)
- [[EGF protein co-treated with Oncostatin M co-treated with Dexamethasone co-treated with Niacinamide co-treated with Ascorbic Acid] affects the reaction [[HGF protein co-treated with Dimethyl Sulfoxide co-treated with Butyric Acid] results in increased hepatocyte differentiation]] affects the reaction [Carbon Tetrachloride affects L-aspartate:2-oxoglutarate aminotransferase activity], in Embryonic Stem Cells (PMID 23108452)
- Carbon Tetrachloride results in increased hepatocyte homeostasis, in Hepatocytes (PMID 38925513)
- [Carbon Tetrachloride results in increased hepatocyte homeostasis] which results in increased necrotic cell death, in Hepatocytes (PMID 38925513)
- lycorine inhibits the reaction [[Carbon Tetrachloride results in increased hepatocyte homeostasis] which results in increased necrotic cell death], in Hepatocytes (PMID 38925513)
- Carbon Tetrachloride deficiency inhibits the reaction [Carbon Tetrachloride results in decreased histone H3 acetylation], in Liver (PMID 27396813)
- Carbon Tetrachloride results in decreased histone H3 acetylation, in Liver (PMID 27396813)
- [Ethanol co-treated with Carbon Tetrachloride] results in increased histone H3-K27 acetylation, in Kidney (PMID 28285099)
- [Ethanol co-treated with Carbon Tetrachloride] results in increased histone H3-K4 trimethylation, in Kidney (PMID 28285099)
- [Ethanol co-treated with Carbon Tetrachloride] results in increased histone H3-K56 acetylation, in Kidney (PMID 28285099)
- Carbon Tetrachloride results in increased histone H3-K9 trimethylation, in Kidney (PMID 28285099)
- [Ethanol co-treated with Carbon Tetrachloride] results in increased histone H3-K9 trimethylation, in Kidney (PMID 28285099)
- [Ethanol co-treated with Carbon Tetrachloride] results in increased histone H4-K16 acetylation, in Kidney (PMID 28285099)
- [Ethanol co-treated with Carbon Tetrachloride] results in increased histone H4-K20 trimethylation, in Kidney (PMID 28285099)
- ATG5 protein inhibits the reaction [curcumol inhibits the reaction [[Carbon Tetrachloride affects hyaluronan metabolic process] which results in increased abundance of Hyaluronic Acid]], in Serum (PMID 33549628)
- ATG5 protein promotes the reaction [[Carbon Tetrachloride affects hyaluronan metabolic process] which results in increased abundance of Hyaluronic Acid], in Serum (PMID 33549628)
- Carbon Tetrachloride affects hyaluronan metabolic process, in Serum (PMID 33549628)
- [Carbon Tetrachloride affects hyaluronan metabolic process] which results in increased abundance of Hyaluronic Acid, in Serum (PMID 33549628)
- curcumol inhibits the reaction [[Carbon Tetrachloride affects hyaluronan metabolic process] which results in increased abundance of Hyaluronic Acid], in Serum (PMID 33549628)
- KLF5 protein inhibits the reaction [curcumol inhibits the reaction [[Carbon Tetrachloride affects hyaluronan metabolic process] which results in increased abundance of Hyaluronic Acid]], in Serum (PMID 33549628)
- KLF5 protein promotes the reaction [[Carbon Tetrachloride affects hyaluronan metabolic process] which results in increased abundance of Hyaluronic Acid], in Serum (PMID 33549628)
- Carbon Tetrachloride results in increased hydrogen peroxide biosynthetic process, in Liver (PMID 24717679)
- Metformin inhibits the reaction [Carbon Tetrachloride results in increased hydrogen peroxide biosynthetic process], in Liver (PMID 24717679)
- Carbidopa inhibits the reaction [[Carbon Tetrachloride affects hydrogen peroxide metabolic process] which results in increased abundance of Hydrogen Peroxide], in Liver (PMID 35202708)
- Carbidopa promotes the reaction [sarpogrelate inhibits the reaction [[Carbon Tetrachloride affects hydrogen peroxide metabolic process] which results in increased abundance of Hydrogen Peroxide]], in Liver (PMID 35202708)
- Carbon Tetrachloride affects hydrogen peroxide metabolic process, in Liver (PMID 35202708)
- [Carbon Tetrachloride affects hydrogen peroxide metabolic process] which results in increased abundance of Hydrogen Peroxide, in Liver (PMID 35202708)
- sarpogrelate inhibits the reaction [[Carbon Tetrachloride affects hydrogen peroxide metabolic process] which results in increased abundance of Hydrogen Peroxide], in Liver (PMID 35202708)
- sarpogrelate promotes the reaction [Carbidopa inhibits the reaction [[Carbon Tetrachloride affects hydrogen peroxide metabolic process] which results in increased abundance of Hydrogen Peroxide]], in Liver (PMID 35202708)
- alisol B 23-acetate inhibits the reaction [[Carbon Tetrachloride results in increased hydroxyproline transport] which results in increased abundance of Hydroxyproline], in Liver (PMID 37573684)
- [Carbon Tetrachloride results in increased hydroxyproline transport] which results in increased abundance of Hydroxyproline, in Liver (PMID 37573684)
- Colchicine inhibits the reaction [[Carbon Tetrachloride results in increased hydroxyproline transport] which results in increased abundance of Hydroxyproline], in Liver (PMID 37573684)
- pregna-4,17-diene-3,16-dione inhibits the reaction [alisol B 23-acetate inhibits the reaction [[Carbon Tetrachloride results in increased hydroxyproline transport] which results in increased abundance of Hydroxyproline]], in Liver (PMID 37573684)
- 4-O-methylhonokiol inhibits the reaction [[Ethanol co-treated with Carbon Tetrachloride] results in increased inflammatory response], in Liver (PMID 28689299)
- 5-(3-(4-(4-benzylpiperazin-1-yl)-N-(4-phenylthiazol-2-yl))propanamide inhibits the reaction [Carbon Tetrachloride results in increased inflammatory response], in Liver (PMID 35101388)
- AM 281 inhibits the reaction [Carbon Tetrachloride results in increased inflammatory response], in Liver (PMID 32033504)
- Bezafibrate inhibits the reaction [Carbon Tetrachloride results in increased inflammatory response], in Liver (PMID 40024562)
- Carbon Tetrachloride affects inflammatory response, in Liver (PMID 23279844)
- Carbon Tetrachloride results in increased inflammatory response, in Liver (PMID 27396813, 30301768, 31513885)
- Carbon Tetrachloride results in increased inflammatory response, in Kidney (PMID 29522708, 34029542)
- [Carbon Tetrachloride results in increased inflammatory response] which results in increased expression of ADGRE1 protein, in Liver (PMID 36555680)
- [Carbon Tetrachloride results in increased inflammatory response] which results in increased macrophage migration, in Liver (PMID 38042390)
- curcumol inhibits the reaction [Carbon Tetrachloride results in increased inflammatory response], in Liver (PMID 32344006)
- [Ethanol co-treated with Carbon Tetrachloride] results in increased inflammatory response, in Liver (PMID 28689299)
- Flavonoids inhibits the reaction [Carbon Tetrachloride affects inflammatory response], in Liver (PMID 23279844)
- fuzheng huayu inhibits the reaction [Carbon Tetrachloride results in increased inflammatory response], in Liver (PMID 37003405)
- fuzheng huayu inhibits the reaction [[Carbon Tetrachloride results in increased inflammatory response] which results in increased macrophage migration], in Liver (PMID 38042390)
- ganoderic acid A inhibits the reaction [Carbon Tetrachloride results in increased inflammatory response], in Kidney (PMID 34029542)
- Ivermectin inhibits the reaction [[Carbon Tetrachloride results in increased inflammatory response] which results in increased expression of ADGRE1 protein], in Liver (PMID 36555680)
- MGLL protein affects the reaction [Carbon Tetrachloride results in increased inflammatory response], in Liver (PMID 30301768)
- Nicotine promotes the reaction [Carbon Tetrachloride results in increased inflammatory response], in Liver (PMID 33640489)
- Plant Extracts inhibits the reaction [Carbon Tetrachloride affects inflammatory response], in Liver (PMID 23279844)
- Silymarin inhibits the reaction [Carbon Tetrachloride results in increased inflammatory response], in Liver (PMID 32956689)
- Sirolimus inhibits the reaction [Carbon Tetrachloride results in increased inflammatory response], in Liver (PMID 35405287)
- tianhuang inhibits the reaction [[Carbon Tetrachloride results in increased inflammatory response] which results in increased macrophage migration], in Liver (PMID 38042390)
- Vildagliptin inhibits the reaction [Carbon Tetrachloride results in increased inflammatory response], in Liver (PMID 32956689)
- [Carbon Tetrachloride results in increased susceptibility to Artesunate] which results in increased iron ion export across plasma membrane, in Hepatic Stellate Cells (PMID 30551460)
- AADAC protein affects the reaction [[Carbon Tetrachloride affects iron ion homeostasis] which results in increased abundance of Iron], in Liver (PMID 39367970)
- Carbon Tetrachloride affects iron ion homeostasis, in Liver (PMID 39367970)
- [Carbon Tetrachloride affects iron ion homeostasis] which results in increased abundance of Iron, in Liver (PMID 39367970)
- Carbon Tetrachloride results in increased lactate biosynthetic process, in Portal Vein, Plasma (PMID 26639393)
- Carbon Tetrachloride results in increased lactate biosynthetic process, in Hepatic Veins, Plasma (PMID 26639393)
- Carbon Tetrachloride results in increased lactate biosynthetic process, in Heart, Blood (PMID 26639393)
- ATG5 protein inhibits the reaction [curcumol inhibits the reaction [Carbon Tetrachloride results in increased lactate dehydrogenase activity]], in Serum (PMID 33549628)
- ATG5 protein promotes the reaction [Carbon Tetrachloride results in increased lactate dehydrogenase activity], in Serum (PMID 33549628)
- Carbon Tetrachloride results in increased lactate dehydrogenase activity, in Serum (PMID 33549628, 38348705)
- curcumol inhibits the reaction [Carbon Tetrachloride results in increased lactate dehydrogenase activity], in Serum (PMID 33549628)
- KLF5 protein inhibits the reaction [curcumol inhibits the reaction [Carbon Tetrachloride results in increased lactate dehydrogenase activity]], in Serum (PMID 33549628)
- KLF5 protein promotes the reaction [Carbon Tetrachloride results in increased lactate dehydrogenase activity], in Serum (PMID 33549628)
- [Carbon Tetrachloride co-treated with Cadmium] results in increased L-alanine:2-oxoglutarate aminotransferase activity, in Serum (PMID 33866181)
- [[Carbon Tetrachloride co-treated with Cadmium] results in increased L-alanine:2-oxoglutarate aminotransferase activity] which results in increased activity of GPT protein, in Serum (PMID 33866181)
